Monoamine oxidase B
Class: enzyme
Family: Catecholamine turnover
Genes: human MAOB; mouse Maob; rat Maob

Ligands:
1. Approved drug: bifemelane (inhibitor, inhibition; pKi 4.3; human; PMID 3335842)
2. Approved drug: linezolid (inhibitor, inhibition; pIC50 5.7; human; PMID 26536532)
3. Approved drug: linezolid (inhibitor, inhibition; pIC50 8.3; human; PMID 19321235)
4. Approved drug: moclobemide (inhibitor, inhibition; pKi 6.0; human; PMID 21680183)
5. Approved drug: pargyline (inhibitor, inhibition, selective; pIC50 5.7; rat; PMID 6817759)
6. Approved drug: phenelzine (inhibitor, irreversible inhibition; pKi 7.8; human; PMID 18426226)
7. Approved drug: rasagiline (inhibitor, inhibition; pIC50 7.8; human; PMID 11159700)
8. Approved drug: safinamide (inhibitor, inhibition, selective; pKi 6.3; human; PMID 15027868)
9. Approved drug: safinamide (inhibitor, inhibition, selective; pIC50 8.1; human; PMID 24139167)
10. Approved drug: selegiline (inhibitor, inhibition; pKi 5.7-6.0; human; PMID 15974574, 21377879)
11. Approved drug: tranylcypromine (inhibitor, inhibition, non-selective; pIC50 4.7; human; PMID 15110846)
12. acacetin (inhibitor, inhibition; pKi 7.3; human; PMID 27754693)
13. lazabemide (inhibitor, inhibition; pKi 7.1; human; PMID 2122653, 16137882)
14. mofegiline (inhibitor, irreversible inhibition; pIC50 8.4; rat; PMID 2597310)
15. salidroside (inhibitor, inhibition; pKi 6.0; human; PMID 33097301)